# AURKC (aurora kinase C)

Organism: Homo sapiens
Source: iPTMnet

Substrates (phosphorylation sites) (4):
- INCENP (inner centromere protein): S893 (UniProt); S894 (UniProt); T892 (UniProt); PMID 12925766
- TACC1 (transforming acidic coiled-coil containing protein 1): S228 (neXtProt); S228 (UniProt); PMID 21531210
- H3C1 (H3 clustered histone 1): S11 (SIGNOR); PMID 12588998, 14583461
- BIRC5 (baculoviral IAP repeat containing 5): S20 (UniProt); PMID 27332895
